Prune: innate immunity interactions
Curated in InnateDB. Organism: Mus musculus.

Eed physically associates with Prune (physical association). coimmunoprecipitation, stem cell, embryo, PMID 24457600